Subunit: ABCG1
Organism: Homo sapiens

Complexes listed under this subunit:
1. Abcg5-Abcg1 complex: ABCG1, ABCG5 [Compleat; PMID 14504269]
2. ABCG1 x2 [PDB; PDB:7r8e, PDB:7fdv, PDB:7r8d, PDB:7oz1, PDB:7r8c]